# hsa-miR-3065-3p

Organism: Homo sapiens
Source: DIANA-TarBase

Experimentally supported targets (154):
ACTR2, ADGRG1, ALDH2, ALG3, ANAPC10, ANKRD17, AP2S1, APC, APH1B, ARCN1, ARMCX5, ARRDC3, ASB16, ATP6V1A, BCOR, C3, CBL, CCNL2, CDCP1, CDKN1B, CDR2L, CHD1, CHM, CHST9, CLASP2,
CMIP, CNOT12, COMT, CPEB3, CPNE1, CSF1R, CSRP2, CTDP1, CTDSPL, CTNNB1, CTTNBP2NL, DAG1, DEDD, DENND4B, DIO2, DNAJB11, DPYD, ELAVL1, ELF3, EXPH5, FAM135A, FBXL14, FLNA, FOXO3, GNG2,
GOPC, GTF3C4, GZF1, H2BC21, HACL2, HIC2, HMGCS1, HNRNPA0, HSPA14, IL6R, ILF3, JAK1, KIF1B, KIFBP, KMT2B, KPNA6, LASP1, LGALS8, LONP1, LPIN1, LRP6, MAFG, MAML3, MAP3K1, MAP3K2,
MATR3, MEST, MLXIP, MRPL32, MTHFD2, MTSS2, MTURN, MUC5B, NADK2, NDUFA3, NEDD8, NENF, NIBAN2, NUP43, NYAP2, OAZ1, OGA, OLFM4, OSBPL2, PANK2, PDHB, PEF1, PELI3, PFKFB2, PI15,
POFUT1, PPT1, PSME4, PTGFRN, PTTG1IP, RAB11FIP1, RAB3B, RAB3GAP1, RACK1, RAPH1, RBCK1, RGS16, RPP14, SERPINA4, SGMS2, SLC1A4, SLC35A4, SLC39A3, SLC39A7, SMARCA1, SMARCA5, SMC1A, SMURF2, SNX4, SOD2,
SORBS2, SPINT1, SPRYD3, SPTY2D1, STAMBP, STRBP, SZT2, TBCD, TIAM1, TMEM86A, TSHZ1, TUBGCP6, TXNDC11, UBA1, USP24, VAMP7, WDR6, WNT9A, XPNPEP3, YTHDF1, YWHAE, YWHAZ, ZC3H11A, ZFYVE27, ZMYND11,
ZNF41, ZNF432, ZNF548, ZNF608
